Scheme of PI3K/AKT mediated antiapoptotic regulations at the mitochondria
Cell Survival and Apoptosis Signaling as Therapeutic Target for Cancer: Marine Bioactive Compounds. Senthilkumar Kalimuthu, et al. Int J Mol Sci. 2013 Feb;14(2):2334-2354. PMC3587990, Figure 1

Scheme of PI3K/AKT mediated antiapoptotic regulations at the mitochondria. AKT phosphorylated by PI3K activation. AKT phosphorylates and inhibits Bax and Bad (both are proapoptotic protein). AKT activates mTOR, which in turn phosphorylates and activates antiapoptotic protein MCL-1 (induced myeloid leukemia cell differentiation protein). AKT also activates NF-κB (nuclear factor kappa B), thus resulting in transcription of pro-survival gene Bcl-XL (B-cell lymphoma-extra large). AKT phosphorylates and inhibits proapoptotic protein Bax. NF-κB phosphorylates the X-linked inhibitor of apoptosis protein (XIAP), then binds to and inhibits caspases. Bim (Bcl-2 interacting mediator of cell death) and Noxa are the only proapoptotic BH-3 protein inhibited by FOXO3 protein (Forkhead box O3), phosphorylated by AKT in the PI3K signaling pathway.

Possible Homo sapiens genes, matched automatically to the figure's text: MTOR, BAX, BAD, XIAP
